# Homocarnosinosis (SMP0000385, PW000071)

Organism: Homo sapiens
Category: Metabolite Pathway / Disease

## Description
Homocarnosinosis is caused by an inherited defect in serum carnosinase, which converts homocarnosine to GABA (gamma aminobutyric acid). A defect in serum carnosinase causes accumulation of the brain specific dipeptide homocarnosine (Hca), in the CSF and brain. Symptoms include hypotonia, mental retardation, retinitis pigmentosa and spastic diplegia/quadriplegia.

## Reactions and transport
1. NAD + 2 Water + 1-Pyrroline-5-carboxylic acid <=> L-Glutamic acid + NADH; catalyst: Delta-1-pyrroline-5-carboxylate dehydrogenase, mitochondrial (ALDH4A1); EC 1.2.1.88; in Mitochondrion
2. Adenosine triphosphate + L-Glutamic acid + Ammonia => L-Glutamine + Adenosine diphosphate + Phosphate; catalyst: Glutamine synthetase (GLUL); EC 6.3.1.2; in Cytoplasm
3. L-Glutamine + Water => L-Glutamic acid + Ammonia; catalyst: Glutaminase liver isoform, mitochondrial (GLS2); EC 3.5.1.2; in Mitochondrion
4. L-Glutamic acid + NAD + Water => Ammonia + Oxoglutaric acid + NADH; catalyst: Glutamate dehydrogenase 1, mitochondrial (GLUD1); EC 1.4.1.3; in Mitochondrion
5. L-Alanine + Oxoglutaric acid <=> Pyruvic acid + L-Glutamic acid; catalyst: Alanine aminotransferase 1 (GPT); EC 2.6.1.2; in Cytoplasm
6. 5-Phosphoribosylamine + L-Glutamic acid + Pyrophosphate <=> Water + Phosphoribosyl pyrophosphate + L-Glutamine; catalyst: Amidophosphoribosyltransferase (PPAT); EC 2.4.2.14; in Cytoplasm
7. L-Glutamine + Fructose 6-phosphate => Glucosamine 6-phosphate + L-Glutamic acid; catalyst: Glutamine--fructose-6-phosphate aminotransferase (GFPT1); EC 2.6.1.16; in Cytoplasm
8. Acetyl-CoA + Glucosamine 6-phosphate => N-Acetyl-D-Glucosamine 6-Phosphate + Coenzyme A; catalyst: Glucosamine 6-phosphate N-acetyltransferase (GNPNAT1); EC 2.3.1.4; in Cell Membrane
9. L-Glutamic acid => Carbon dioxide + γ-Aminobutyric acid; catalyst: Glutamate decarboxylase 1 (GAD1); EC 4.1.1.15; in Cytoplasm
10. Oxoglutaric acid + γ-Aminobutyric acid <=> L-Glutamic acid + Succinic acid semialdehyde; catalyst: 4-aminobutyrate aminotransferase, mitochondrial (ABAT); in Cytoplasm
11. NAD + Water + Succinic acid semialdehyde => Succinic acid + Hydrogen Ion + NADH; catalyst: Succinate-semialdehyde dehydrogenase, mitochondrial (ALDH5A1); EC 1.2.1.24; in Mitochondrion
12. L-Cysteine + Adenosine triphosphate + L-Glutamic acid => Adenosine diphosphate ribose + γ-Glutamylcysteine + Phosphate; catalyst: Glutamate--cysteine ligase (GCLM, GCLC); EC 6.3.2.2; in Cytoplasm
13. 3 N-Acetyl-D-Glucosamine 6-Phosphate + 3 Adenosine diphosphate ribose => 3 Adenosine triphosphate + 3 Chitin; catalyst: N-acetyl-D-glucosamine kinase (NAGK); EC 2.7.1.59; in Cytoplasm
14. Glycine + Adenosine triphosphate + γ-Glutamylcysteine => Glutathione + Adenosine diphosphate + Phosphate; catalyst: Glutathione synthetase (GSS); EC 6.3.2.3; in Cytoplasm
15. Water + 2 Adenosine triphosphate + L-Glutamine + Carbonic acid => Carbamoyl phosphate + L-Glutamic acid + 2 Adenosine diphosphate + Phosphoric acid; catalyst: CAD protein (CAD); in Cytoplasm
16. tRNA(Gln) + L-Glutamine + Adenosine triphosphate => L-Glutaminyl-tRNA(Gln) + Adenosine monophosphate + Pyrophosphate; catalyst: Glutamine--tRNA ligase (QARS1); EC 6.1.1.18
17. Water + Nicotinic acid adenine dinucleotide + Adenosine triphosphate + L-Glutamine => Adenosine monophosphate + L-Glutamic acid + NAD + Pyrophosphate; in Cytoplasm
18. Water + Adenosine triphosphate + L-Glutamine + Xanthylic acid => Adenosine monophosphate + Guanosine monophosphate + L-Glutamic acid + Pyrophosphate; catalyst: GMP synthase [glutamine-hydrolyzing] (GMPS); EC 6.3.5.2; in Cytoplasm
19. L-Aspartic acid + Oxoglutaric acid <=> L-Glutamic acid + Oxalacetic acid; catalyst: Aspartate aminotransferase, mitochondrial (GOT2); in Cytoplasm
20. Oxoglutaric acid + Adenosine triphosphate + tRNA(Glu) => Adenosine monophosphate + L-Glutamyl-tRNA(Glu) + Pyrophosphate; catalyst: Probable glutamate--tRNA ligase, mitochondrial (EARS2); EC 6.1.1.17; in Cytoplasm
21. Oxidized glutathione + NADPH <=> 2 Glutathione + NADP; catalyst: Glutathione reductase, mitochondrial (GSR); EC 1.8.1.7; in Mitochondrion
22. Carbon dioxide + 2 Adenosine triphosphate + Ammonia + Water => Carbamoyl phosphate + Phosphoric acid + 2 Adenosine diphosphate; catalyst: Carbamoyl-phosphate synthase [ammonia], mitochondrial (CPS1); EC 6.3.4.16; in Mitochondrion

## Linked pathways
Histidine Metabolism (SMP0000044) via L-Glutamic acid; Pyrimidine Metabolism (SMP0000046) via Carbamoyl phosphate; Purine Metabolism (SMP0000050) via 5-Phosphoribosylamine; Urea Cycle (SMP0000059) via L-Glutamic acid; Glutathione Metabolism (SMP0000015) via L-Glutamic acid; Arginine and Proline Metabolism (SMP0000020) via 1-Pyrroline-5-carboxylic acid, γ-Aminobutyric acid

## Proteins
Aspartate aminotransferase, mitochondrial (GOT2, P00505); Delta-1-pyrroline-5-carboxylate dehydrogenase, mitochondrial (ALDH4A1, P30038); Carbamoyl-phosphate synthase [ammonia], mitochondrial (CPS1, P31327); Succinate-semialdehyde dehydrogenase, mitochondrial (ALDH5A1, P51649); 4-aminobutyrate aminotransferase, mitochondrial (ABAT, P80404); Glutamate--cysteine ligase regulatory subunit (GCLM, P48507); Glutamate--cysteine ligase catalytic subunit (GCLC, P48506); Glutamine--tRNA ligase (QARS1, P47897); Glutamate decarboxylase 1 (GAD1, Q99259); Alanine aminotransferase 1 (GPT, P24298); Amidophosphoribosyltransferase (PPAT, Q06203); GMP synthase [glutamine-hydrolyzing] (GMPS, P49915); Glutamine--fructose-6-phosphate aminotransferase [isomerizing] 1 (GFPT1, Q06210); Probable glutamate--tRNA ligase, mitochondrial (EARS2, Q5JPH6); Glutamine synthetase (GLUL, A8YXX4); Glutaminase liver isoform, mitochondrial (GLS2, Q9UI32); Glutamate dehydrogenase 1, mitochondrial (GLUD1, P00367); N-acetyl-D-glucosamine kinase (NAGK, Q9UJ70); Glutathione synthetase (GSS, P48637); CAD protein (CAD, P27708); Glucosamine 6-phosphate N-acetyltransferase (GNPNAT1, Q96EK6); Glutathione reductase, mitochondrial (GSR, P00390)

## Metabolites
1-Pyrroline-5-carboxylic acid; 5-Phosphoribosylamine; Acetyl-CoA; Adenosine diphosphate; Adenosine diphosphate ribose; Adenosine monophosphate; Adenosine triphosphate; Ammonia; Carbamoyl phosphate; Carbon dioxide; Carbonic acid; Chitin; Coenzyme A; Fructose 6-phosphate; Glucosamine 6-phosphate; Glutathione; Glycine; Guanosine monophosphate; Hydrogen Ion; L-Alanine; L-Aspartic acid; L-Cysteine; L-Glutamic acid; L-Glutamine; N-Acetyl-D-Glucosamine 6-Phosphate; NAD; NADH; NADP; NADPH; Nicotinic acid adenine dinucleotide; Oxalacetic acid; Oxidized glutathione; Oxoglutaric acid; Phosphate; Phosphoribosyl pyrophosphate; Phosphoric acid; Pyrophosphate; Pyruvic acid; Succinic acid; Succinic acid semialdehyde; Water; Xanthylic acid; γ-Aminobutyric acid; γ-Glutamylcysteine

## References
PMID 16309980, PMID 3891936, PMID 26635200, PMID 11181995, PMID 14702039, PMID 10620514, PMID 12444921